Pathway figure: Targeting the Achilles’ heel of drug-resistant cancer stem cells
Paper: Targeting the Achilles’ heel of drug-resistant cancer stem cells. Laetitia Seguin, et al. Cell Cycle. 2014 Jul 1;13(13):2017-2018. PMC4111689, F1
Possible Homo sapiens genes, matched automatically to the figure's text: KRAS, EGFR, RALB

Caption: Figure 1. Integrin β3 drives EGFR TKI resistance. Integrin β3 interacts with KRAS to promote RalB activation, resulting in the activation of the NFκB pathway and thereby promoting cell survival. Importantly, ligation of integrin is not required for this signaling cascade. The inhibition of this non-canonical pathway sensitizes β3-positive tumor cells to EGFR TKI. Pharmacologic inhibition of this pathway can reverse cancer stemness and drug resistance.
